1-octadecanoyl-2-(9Z,12Z)-octadecadienoyl-sn-glycerol (cpd40808) in ModelSEED biochemistry

formula C39H72O5, charge 0; SMILES CCCCC/C=C\C/C=C\CCCCCCCC(=O)O[C@@H](CO)COC(=O)CCCCCCCCCCCCCCCCC; InChIKey AJMZUFBKADIAKC-SKTOPKGQSA-N

Synonyms: (2S)-1-hydroxy-3-(octadecanoyloxy)propan-2-yl (9Z,12Z)-octadeca-9,12-dienoate; (2S)-1-hydroxy-3-(stearoyloxy)propan-2-yl (9Z,12Z)-octadeca-9,12-dienoate; 1,2-DG 18:0/18:2(omega-6); 1-octadecanoyl-2-(9Z,12Z-octadecadienoyl)-sn-glycerol; DAG(18:0/18:2); DAG(18:0/18:2n6); DAG(18:0/18:2omega6); DG(18:0/18:2(9Z,12Z)/0:0)

ChEBI 77097

Formed in:
- H2O + 1-18:0-2-18:2-phosphatidate => Phosphate + 1-octadecanoyl-2-(9Z,12Z)-octadecadienoyl-sn-glycerol (rxn51697)
Consumed in:
- ATP + 1-octadecanoyl-2-(9Z,12Z)-octadecadienoyl-sn-glycerol <=> ADP + H+ + 1-18:0-2-18:2-phosphatidate (rxn51151)
- H2O + 1-octadecanoyl-2-(9Z,12Z)-octadecadienoyl-sn-glycerol => H+ + Linoleate + 1-monostearin (rxn51280)